Reaction: GDP (MNXM1103285) + Type IIH glycolipid (MNXM1104481) = GDP-L-fucose (MNXM1364175) + Lactoneotetraosylceramide (MNXM6313)
Not balanced or not checked.
Compounds:
- GDP (MNXM1103285; chebi:58189), C10H12N5O11P2, charge -3, SMILES NC1=NC2=C(N=CN2[C@@H]2O[C@H](COP(=O)([O-])OP(=O)([O-])[O-])[C@@H](O)[C@H]2O)C(=O)N1
- Type IIH glycolipid (MNXM1104481; biggM:fuc12gal14acglcgalgluside_hs), C51H89N2O27*, charge 0, SMILES [*]C(=O)N[C@@H](CO[C@@H]1O[C@H](CO)[C@@H](O[C@@H]2O[C@H](CO)[C@H](O)[C@H](O[C@@H]3O[C@H](CO)[C@@H](O[C@@H]4O[C@H](CO)[C@H](O)[C@H](O)[C@H]4O[C@@H]4O[C@@H](C)[C@@H](O)[C@@H](O)[C@@H]4O)[C@H](O)[C@H]3NC(C)=O)[C@H]2O)[C@H](O)[C@H]1O)[C@H](O)/C=C/CCCCCCCCCCCCC
- GDP-L-fucose (MNXM1364175; chebi:17009), C16H25N5O15P2, charge 0, SMILES C[C@@H]1OC(OP(=O)(O)OP(=O)(O)OC[C@H]2O[C@@H](N3C=NC4=C3N=C(N)NC4=O)[C@H](O)[C@@H]2O)[C@@H](O)[C@H](O)[C@@H]1O
- Lactoneotetraosylceramide (MNXM6313; biggM:gal14acglcgalgluside_hs), C45H79N2O23*, charge 0, SMILES [*]C(=O)N[C@@H](CO[C@@H]1O[C@H](CO)[C@@H](O[C@@H]2O[C@H](CO)[C@H](O)[C@H](O[C@@H]3O[C@H](CO)[C@@H](O[C@@H]4O[C@H](CO)[C@H](O)[C@H](O)[C@H]4O)[C@H](O)[C@H]3NC(C)=O)[C@H]2O)[C@H](O)[C@H]1O)[C@H](O)/C=C/CCCCCCCCCCCCC

The same reaction in each source database:
- BiGG: GDP C10H12N5O11P2 + H+ + Type IIH glycolipid = Lactoneotetraosylceramide + GDP-L-fucose

Names: Galactoside 2-alpha-L-fucosyltransferase 1

Source identifiers: BiGG FUT14g
MetaNetX MNXR99723
